Reaction: coenzyme gamma-F420-2 (MNXM1364225) + Secondary alcohol (MNXM728686) = Reduced coenzyme F420 (MNXM1370085) + 4 H(+) (MNXM1) + Ketone (MNXM736420)
Mass and charge balanced.
Compounds:
- coenzyme gamma-F420-2 (MNXM1364225; chebi:16848), C29H36N5O18P, charge 0, SMILES C[C@H](OP(=O)(O)OC[C@@H](O)[C@@H](O)[C@@H](O)CN1C2=CC(O)=CC=C2C=C2C(=O)NC(=O)N=C21)C(=O)N[C@@H](CCC(=O)N[C@@H](CCC(=O)O)C(=O)O)C(=O)O
- Secondary alcohol (MNXM728686; seedM:cpd11679), CH2O*2, charge 0, SMILES [*]C([*])([H])O[H]
- Reduced coenzyme F420 (MNXM1370085; seedM:cpd00792), C29H34N5O18P, charge -4, SMILES C[C@H](OP(=O)([O-])OC[C@@H](O)[C@@H](O)[C@@H](O)CN1C2=CC(O)=CC=C2CC2C(=O)NC(=O)N=C21)C(=O)N[C@@H](CCC(=O)N[C@@H](CCC(=O)[O-])C(=O)[O-])C(=O)[O-]
- H(+) (MNXM1; mnx:PROTON), H, charge 1, SMILES [H+]
- Ketone (MNXM736420; seedM:cpd11733), CO*2, charge 0, SMILES [*]C([*])=O

The same reaction in each source database:
- ModelSEED: H+ + Coenzyme F420 + Secondary alcohol = Reduced coenzyme F420 + Ketone

Names: secondary-alcohol:coenzyme F420 oxidoreductase; secondary-alcohol dehydrogenase (coenzyme-F420)
EC numbers: 1.1.98.5 (secondary-alcohol dehydrogenase (coenzyme-F420))
Source identifiers: ModelSEED rxn40332
MetaNetX MNXR183448
